Mechanisms by which OPC mitigates LPS-induced renal tubular injury
Oligomeric proanthocyanidin ameliorates sepsis-associated renal tubular injury: involvement of oxidative stress, inflammation, PI3K/AKT and NFκB signaling pathways. Enhui Cui, et al. Korean J Physiol Pharmacol. 2025 Mar 1;29(2). PMC11842293, F7

LPS shows significant toxicity in renal tubules, which is attenuated by OPC. LPS inhibits the phosphorylation of PI3K/AKT, which causes the activation of downstream apoptosis-related signaling molecules and accelerates cell death. It also stimulates the NFκB signaling pathway, increases the production of inflammatory cytokines, and aggravates the inflammatory response. OPC reverses these alterations. Additionally, OPC mitigates LPS-induced oxidative stress injury by recovering SOD activity, CTA activity, GSH content, and inhibiting the overproduction of MDA. OPC, oligomeric proanthocyanidin; LPS, lipopolysaccharide; NFκB, nuclear factor κB; GSH, glutathione; SOD, superoxide dismutase; CTA, catalase; MDA, malondialdehyde; TNF-α, tumor necrosis factor-alpha; IL-1β, interleukin-1 beta; IL-6, interleukin-6; IL-10, interleukin-10; ROS, reactive oxygen species

Possible Homo sapiens genes, matched automatically to the figure's text: CAT, BAX, TNF
